Cell type: Outer pigment layer, ovule epidermal
Species: Gossypium hirsutum
Database: GreenCells
Tissue: ovule epidermal

Published markers (5):
- evm.TU.Gh-A06G0284
- evm.TU.Gh-A10G0360
- evm.TU.Gh-D01G0460
- evm.TU.Gh-D06G0412
- evm.TU.Gh-D11G1599
